L-arginine biosynthesis in Bacillus cytotoxicus (strain DSM 22905 / CIP 110041 / 391-98 / NVH 391-98)

Class: Amino-acid biosynthesis

Sub-pathway: N(2)-acetyl-L-ornithine from L-glutamate
Step 2 of 4: Acetylglutamate kinase, gene argB (Bcer98_2827), UniProt A7GSF2, EC 2.7.2.8
  N-acetyl-L-glutamate + ATP = N-acetyl-L-glutamyl 5-phosphate + ADP [RHEA:14629]
  Location: Cytoplasm
  Evidence for the pathway: by sequence model
Step 3 of 4: N-acetyl-gamma-glutamyl-phosphate reductase, gene argC (Bcer98_2829), UniProt A7GSF4, EC 1.2.1.38
  N-acetyl-L-glutamate 5-semialdehyde + phosphate + NADP(+) = N-acetyl-L-glutamyl 5-phosphate + NADPH + H(+) [RHEA:21588]
  Location: Cytoplasm
  Evidence for the pathway: by sequence model

Sub-pathway: carbamoyl phosphate from bicarbonate
Step 1 of 1: Carbamoyl phosphate synthase large chain, gene carB (Bcer98_2535), UniProt A7GRL1, EC 6.3.4.16, 6.3.5.5
  hydrogencarbonate + L-glutamine + 2 ATP + H2O = carbamoyl phosphate + L-glutamate + 2 ADP + phosphate + 2 H(+) [RHEA:18633]
  hydrogencarbonate + NH4(+) + 2 ATP = carbamoyl phosphate + 2 ADP + phosphate + 2 H(+) [RHEA:18029]
  Cofactors: Mg(2+), Mn(2+)
  Evidence for the pathway: by sequence model

Sub-pathway: L-arginine from L-ornithine and carbamoyl phosphate
Step 2 of 3: Argininosuccinate synthase, gene argG (Bcer98_3306), UniProt A7GTR5, EC 6.3.4.5
  L-citrulline + L-aspartate + ATP = 2-(N(omega)-L-arginino)succinate + AMP + diphosphate + H(+) [RHEA:10932]
  Location: Cytoplasm
  Evidence for the pathway: by sequence model
Step 3 of 3: Argininosuccinate lyase, gene argH (Bcer98_3305), UniProt A7GTR4, EC 4.3.2.1
  2-(N(omega)-L-arginino)succinate = fumarate + L-arginine [RHEA:24020]
  Location: Cytoplasm
  Evidence for the pathway: by sequence model
